4-nonylphenol
Gallus gallus, Comparative Toxicogenomics Database, MeSH C041594

Interactions in context:
- 4-nonylphenol analog inhibits the reaction [Triiodothyronine binds to TTR protein] (PMID 12649043)
- 4-nonylphenol inhibits the reaction [Triiodothyronine binds to TTR protein] (PMID 12649043)
